Type: small molecule
Organism: Homo sapiens

Targets:
1. [this small molecule] up-regulates the quantity of (S)-3-hydroxybutanoyl-CoA (small molecule) as its precursor. PMID 40804397

Regulator: crotonoyl-CoA(4-)
Identifier: CHEBI:57332